MNXR200828: reaction in the MetaNetX namespace

Reaction: a 3'end (2'-deoxyribonucleotide 3'-phosphate)-DNA (MNXM1090771) + (2E,4S)-4,5-dihydroxypent-2-enal (MNXM1120447) = a 3'-end 2'-deoxyribonucleotide-(2,3-dehydro-2,3-deoxyribose 5'-phosphate)-DNA (MNXM1135035) + H2O (WATER)
Not balanced or not checked.
Compounds:
- a 3'end (2'-deoxyribonucleotide 3'-phosphate)-DNA (MNXM1090771; rheaG:13864)
- (2E,4S)-4,5-dihydroxypent-2-enal (MNXM1120447; chebi:157706), C5H8O3, charge 0, SMILES O=C/C=C/[C@H](O)CO
- a 3'-end 2'-deoxyribonucleotide-(2,3-dehydro-2,3-deoxyribose 5'-phosphate)-DNA (MNXM1135035; rheaG:16897)
- H2O (WATER; mnx:WATER), H2O, charge 0, SMILES [H]O[H]

The same reaction in each source database:
- Rhea 65764: a 3'-end 2'-deoxyribonucleotide-(2,3-dehydro-2,3-deoxyribose 5'-phosphate)-DNA + H2O = (2E,4S)-4,5-dihydroxypent-2-enal + a 3'end (2'-deoxyribonucleotide 3'-phosphate)-DNA + H(+)
